Left side:
- a (3R)-3-isocyanyl-fatty acid [(3R)-3-isocyanyl-fatty acid anion]: CHEBI:193084; formula C4H3NO2R, charge -1; SMILES *[C@H](CC(=O)[O-])[N+]#[C-]
- ATP [ATP(4−)]: CHEBI:30616; formula C10H12N5O13P3, charge -4; SMILES Nc1ncnc2c1ncn2[C@@H]1O[C@H](COP(=O)([O-])OP(=O)([O-])OP(=O)([O-])[O-])[C@@H](O)[C@H]1O
- H(+) [hydron]: CHEBI:15378; formula H, charge 1; SMILES [H+]
Right side:
- a (3R)-3-isocyanyl-fatty acyl-AMP [(3R)-3-isocyanoyl-fatty acid adenylate(1−)]: CHEBI:194104; formula C14H15N6O8PR, charge -1; SMILES *[C@H](CC(=O)OP(=O)([O-])OC[C@H]1O[C@@H](n2cnc3c(N)ncnc32)[C@H](O)[C@@H]1O)[N+]#[C-]
- diphosphate [diphosphate(3−)]: CHEBI:33019; formula HO7P2, charge -3; SMILES O=P([O-])([O-])OP(=O)([O-])O
Reaction SMILES (left to right): *[C@H](CC(=O)[O-])[N+]#[C-].NC1=NC=NC2=C1N=CN2[C@@H]1O[C@H](COP(=O)([O-])OP(=O)([O-])OP(=O)([O-])[O-])[C@@H](O)[C@H]1O.[H+]>>*[C@H](CC(=O)OP(=O)([O-])OC[C@H]1O[C@@H](N2C=NC3=C2N=CN=C3N)[C@H](O)[C@@H]1O)[N+]#[C-].O=P([O-])([O-])OP(=O)([O-])O
Status: approved, chemically balanced.

Enzymes curated in Swiss-Prot (4 proteins, 4 organisms):
- Mycobacterium marinum (strain ATCC BAA-535 / M): mmaC, Fatty acid--[acyl-carrier-protein] ligase MmaC (B2HKM1; physiological direction left-to-right; by similarity)
- Mycobacterium tuberculosis (strain ATCC 25618 / H37Rv): fadD10, Medium/long-chain-fatty-acid--[acyl-carrier-protein] ligase FadD10 (P9WQ55; physiological direction left-to-right; by similarity)
- Mycobacterium tuberculosis (strain CDC 1551 / Oshkosh): fadD10, Medium/long-chain-fatty-acid--[acyl-carrier-protein] ligase FadD10 (P9WQ54; physiological direction left-to-right; by similarity)
- Streptomyces coeruleorubidus: scoC, Fatty acid--[acyl-carrier-protein] ligase ScoC (P0DX14; physiological direction left-to-right; curator inference; PMID:29906336)

Literature: PMID:29906336

These participants make up RHEA:74967: a (3R)-3-isocyanyl-fatty acid + ATP + H(+) = a (3R)-3-isocyanyl-fatty acyl-AMP + diphosphate
Cross-references: MetaCyc RXN-23245
Comment: RHEA:74967 part of RHEA:74955
Specific form of: a carboxylate + ATP + H(+) = an acyl-AMP + diphosphate (RHEA:56896)
General form of 1 reaction(s):
- (3R)-3-isocyanylbutanoate + ATP + H(+) = (3R)-3-isocyanylbutanoyl-AMP + diphosphate (RHEA:74979)
